SNX1-SNX2 complex
Homo sapiens, CORUM

SNX2 forms heteromeric complexes with SNX1, SNX1A, and SNX4 but not with SNX3. SNX2 (519 aa) and SNX1 (522 aa) are splice variants/isoforms

Functions: protein transport
Cell line: human SNX expressed in COS7 cells
Purification: coimmunoprecipitation
Reference: PMID 9819414

Subunits (2):
- SNX1 (sorting nexin 1): Sorting nexin-1
- SNX2 (sorting nexin 2): Sorting nexin-2
